Carboplatin
Rattus norvegicus, Comparative Toxicogenomics Database, MeSH D016190

Carboplatin results in decreased expression of mRNA:
- Abcb4, Atp1a1, Blmh, Canx, Casp2, Cd44, Cdc42, Clu, Hmox1, Hsd17b4, Hspa5, Igf2r, Jun, Map3k1, Map3k12, Mapk14, Mapk6, Mgmt, Msh2, Mt1a, Nckap1, Nfkb1, Nras, Pawr, Pdia4, Pdia6, Psmb4, Rab10, Scd2, Stk39, UGT1A6, Vim, Zfp36l1 (PMID 18172885)
- Alas2, Cdc25b, Hbb-b1 (PMID 21296123)

Carboplatin results in increased expression of mRNA:
- Akr1b1, Cdkn1a, Cited2, Ddit3, Hspa1a, Hspa1b, Hspb1, Nqo1, Pcna, Psmb2 (PMID 18172885)

Carboplatin results in increased expression of protein:
- Casp3 (PMID 20368269)
- Epo (PMID 17891399)
- Fshb (PMID 8776818)

Carboplatin results in decreased expression of protein:
- Cat, Sod1, Sod2 (PMID 15225673)

Carboplatin results in decreased activity of protein:
- Cat, Gsr (PMID 11124453)

Carboplatin results in increased activity of:
- Nfatc4 (PMID 21198546)

Carboplatin affects the activity of protein:
- Xdh (PMID 15225673)

Interactions in context:
- Acetylcysteine inhibits the reaction [Carboplatin results in decreased expression of BCL2L1 protein] (PMID 18483861)
- Acetylcysteine inhibits the reaction [Carboplatin results in increased expression of CASP3 protein] (PMID 18483861)
- Pravastatin inhibits the reaction [Carboplatin results in increased expression of CASP3 protein] (PMID 18483861, 20368269)
- Acetylcysteine inhibits the reaction [Carboplatin results in increased expression of CASP9 protein] (PMID 18483861)
- Pravastatin inhibits the reaction [Carboplatin results in increased expression of CASP9 protein] (PMID 18483861)
- Carboplatin results in decreased expression of and results in decreased activity of CAT protein (PMID 15109710)
- Acetylcysteine inhibits the reaction [Carboplatin results in increased expression of CYCS protein] (PMID 18483861)
- Pravastatin inhibits the reaction [Carboplatin results in increased expression of CYCS protein] (PMID 18483861)
- Pravastatin inhibits the reaction [Carboplatin results in decreased expression of HAX1 protein] (PMID 18483861)
- HMOX1 protein inhibits the reaction [Carboplatin results in increased activity of NFATC4] (PMID 21198546)
- HMOX1 protein results in decreased susceptibility to Carboplatin (PMID 20368269)
- [Carboplatin co-treated with Carnitine deficiency] results in increased expression of MPO protein (PMID 18852009)
- SLC31A1 protein results in increased import of Carboplatin (PMID 23123662)
- Carboplatin results in decreased expression of and results in decreased activity of SOD1 protein (PMID 15109710)
- Carboplatin results in increased expression of and results in increased activity of SOD2 protein (PMID 15109710)
- [Carboplatin co-treated with Carnitine deficiency] results in increased expression of TNF protein (PMID 18852009)

Effects on cell and tissue processes:
- Carboplatin results in increased apoptotic process, in Kidney Tubules, Cells (PMID 21198546)
- HMOX1 mutant form inhibits the reaction [Carboplatin results in increased apoptotic process], in Kidney Tubules, Cells (PMID 21198546)
- HMOX1 protein inhibits the reaction [Carboplatin results in increased apoptotic process], in Kidney Tubules, Cells (PMID 21198546)
- Carboplatin results in increased cell population proliferation, in Kidney Tubules (PMID 2680578)
- [Carboplatin co-treated with SLC31A1 protein] results in increased positive regulation of cell death, in HEK293 Cells (PMID 23123662)
- Carboplatin results in increased positive regulation of cell death, in Ganglia, Spinal, Neurons, Cells, Cultured (PMID 31978392)
- Carboplatin results in decreased spermatogenesis, in Epididymis (PMID 8776818)
